Text mining of the figure suggests these Homo sapiens genes: RB1, RBM45, STMN4, BCL2, NFKB1, AKT1, AKT2, AKT3, CHUK, IKBKB, IKBKG, IKBKE, TBK1, PIK3CA, PIK3CB, PIK3CD, PIK3CG, PIK3R3, PIK3R4, PIK3R5, PIK3R6, PIK3R1, PIK3R2

Caption: NF-κB–mediated signaling pathway of ginsenoside in relieving MC apoptosis. NF-κB, nuclear factor of kappaB; cyt-C, cytochrome C; PI3K, phosphatidylinositol-3-kinase; IκB, inhibitor of NF-κB; IKK, IκB kinase.
Paper: Inhibition of Myocardial Cell Apoptosis Is Important Mechanism for Ginsenoside in the Limitation of Myocardial Ischemia/Reperfusion Injury. Zhihan Chen, et al. Front Pharmacol. 2022;13:806216. PMC8921549, F6
Pathway figure: Inhibition of Myocardial Cell Apoptosis Is Important Mechanism for Ginsenoside in the Limitation of Myocardial Ischemia/Reperfusion Injury
